agrp (ZFIN:ZDB-GENE-040817-1)
GO-CAM causal activity model. Organism: Danio rerio.

Annotated activities:
- agrp acts causally upstream of or within regulation of growth [genetic interaction: PMID 22245570]
- agrp acts causally upstream of or within neuropeptide signaling pathway [direct assay: PMID 14709799]
- agrp acts causally upstream of or within developmental growth [genetic interaction: PMID 23869017]
- agrp acts causally upstream of or within positive regulation of feeding behavior [mutant phenotype: PMID 23300705]
- agrp has neuropeptide hormone activity [direct assay: PMID 14709799]
- agrp has type 1 melanocortin receptor binding [direct assay: PMID 20980662]
- agrp has type 3 melanocortin receptor binding [direct assay: PMID 20980662]
- agrp has type 4 melanocortin receptor binding [direct assay: PMID 20980662]